An enzyme

[Reaction]
- S-adenosyl-L-methionine + precorrin-2 = S-adenosyl-L-homocysteine + precorrin-3A

[Reactions in KEGG]
- S-Adenosyl-L-methionine + Precorrin 2 <=> S-Adenosyl-L-homocysteine + Precorrin 3A + H+ (R03948)

[Substrates]
- S-adenosyl-L-methionine; precorrin 2

[Products]
- S-adenosyl-L-homocysteine; precorrin 3A

[Pathways]
- Porphyrin metabolism (map00860)
- Metabolic pathways (map01100)

This enzyme is precorrin-2 C20-methyltransferase.
EC 2.1.1.130
Class: Transferases > Transferring one-carbon groups > Methyltransferases
Systematic name: S-adenosyl-L-methionine:precorrin-2 C20-methyltransferase

[Comment]
- This enzyme participates in the aerobic (late cobalt insertion) cobalamin biosynthesis pathway. See EC 2.1.1.151, cobalt-factor II C20-methyltransferase, for the equivalent enzyme that participates in the anaerobic cobalamin biosynthesis pathway.

[Orthologs]
- precorrin-2 C20-methyltransferase / precorrin-3B C17-methyltransferase (cobIJ, K13540)
- precorrin-2/cobalt-factor-2 C20-methyltransferase (cobI-cbiL, K03394)

[History]
- EC 2.1.1.130 created 1999

[References]
- Roessner CA et al. Expression of 9 Salmonella typhimurium enzymes for cobinamide synthesis. Identification of the 11-methyl and 20-methyl transferases of corrin biosynthesis. FEBS Lett 301:73-8 (1992) PMID:1451790
- Roessner CA et al. Overexpression in Escherichia coli of 12 vitamin B12 biosynthetic enzymes. Protein Expr Purif 6:155-63 (1995) PMID:7606163
- Debussche L et al. Biosynthesis of the corrin macrocycle of coenzyme B12 in Pseudomonas denitrificans. J Bacteriol 175:7430-40 (1993) PMID:8226690
